Relations of Homo sapiens MILR1 in Comparative Toxicogenomics Database, through Pathway Commons

MILR1 is affected by 8-Br-cAMP [PMID 20147733]; BKM120 [PMID 36139627]; Delta(9)-tetrahydrocannabinol [PMID 29691375]; N(alpha)-methyl-L-tryptophan [PMID 31054353]; O-methyleugenol [PMID 32234424]; all-trans-retinoic acid [PMID 33167477]; aristolochic acid A [PMID 33212167]; benzo[a]pyrene [PMID 32234424]; cadmium atom [PMID 35301059]; cisplatin [PMID 27392435]; doxorubicin [PMID 29803840]; propanal [PMID 26079696]; silicon dioxide [PMID 25895662]; sodium arsenite [PMID 34032870]; sotorasib [PMID 36139627]; theophylline [PMID 18951874]; trametinib [PMID 36139627].